Industrial enzymatic production of human milk oligosaccharides
Prebiotic Oligosaccharides in Skin Health: Benefits, Mechanisms, and Cosmetic Applications. Meijun Zeng, et al. Antioxidants (Basel). 2025 Jun;14(6). PMC12189978, F2

Industrial enzymatic production of human milk oligosaccharides. Biosynthetic pathway of (a) 3′-sialylactose/6′-sialylactose and (b) 2′-fucosyllactose from glucose and lactose (Lac). Sugar nucleotides, such as cytidine 5′-monophospho-N-acetylneuraminic acid (CMP-NeuAc) and guanosine diphosphate fucose (GDP-Fuc), are biosynthesized internally from glucose, and glycosyltransferases transfer the sugar moiety of the nucleotide sugar to lactose. (Reproduced with permission from [31]). Notes: GlcNAc: N-acetylglucosamine; ManNAc: N-acetylmannosamine; NeuNAc: N-acetylneuraminic acid; Man-6P: mannose 6-phosphate; Man-1P: mannose 1-phosphate; GDP-Man: guanosine pyrophosphate mannose

Automatic matches of the figure's words to Homo sapiens gene names (unchecked): GNPNAT1, MAN2C1, MAN2B1, GMDS, LCT, LARP6
